Regulon: Thr_leader regulon
Species: Yersinia pestis KIM
Database: RegPrecise 3
Biological process: Threonine biosynthesis
Regulator family: RF00506
Regulog: Thr_leader - Enterobacteriales
Regulator type: RNA regulatory element
Size: 1 genes in 1 operons
Method: comparative genomics reconstruction; positions are relative to the first gene's start codon

Regulated operons:
Operon thrA
  Element: TACATCAGCCTGAAC... at -181 (score 109.7)
  thrA (y3718): Aspartokinase (EC 2.7.2.4) / Homoserine dehydrogenase (EC 1.1.1.3)
